Organism: Homo sapiens

Regulation collected from pathway and interaction resources:
ATM (Serine-protein kinase ATM) acts on [this gene product] [SPIKE; PMID 17525332]
FOXP3 (Forkhead box protein P3) regulates transcription of [this gene product] [HTRIdb; PMID 20554955]
Binding partners, no direction known: AGR2 [HPRD, SPIKE; PMID 16169070]; ARL15 [HPRD, SPIKE; PMID 16169070]; BTBD2 [HPRD, SPIKE; PMID 16169070]; CDKN2B [HPRD, SPIKE; PMID 16169070]; CDKN2C [HPRD, SPIKE; PMID 16169070]; DLEU1 [HPRD, SPIKE; PMID 16169070]; EIF2S2 [HPRD, SPIKE; PMID 16169070]; FXYD6 [HPRD, SPIKE; PMID 16169070]; KDM1A [HPRD, SPIKE; PMID 16169070]; LAMTOR1 [HPRD, SPIKE; PMID 16169070]; NACA [HPRD, SPIKE; PMID 16169070]; NACA [HPRD, SPIKE; PMID 16169070]; PAFAH1B3 [HPRD, SPIKE; PMID 16169070]; PCDHA4 [HPRD, SPIKE; PMID 16169070]; PNP [HPRD, SPIKE; PMID 16169070]; PRDX5 [HPRD, SPIKE; PMID 16169070]; PSMD11 [HPRD, SPIKE; PMID 16169070]; RGL2 [HPRD, SPIKE; PMID 16169070]; RNF10 [HPRD, SPIKE; PMID 16169070]; SAT1 [HPRD, SPIKE; PMID 16169070]; SDHAF2 [HPRD, SPIKE; PMID 16169070]; SERPINB9 [HPRD, SPIKE; PMID 16169070]; TAC3 [HPRD, SPIKE; PMID 16169070]; TK1 [HPRD, Lit-BM-17, SPIKE; PMID 16169070, 21900206]; TSC22D1 [HPRD, Lit-BM-17, SPIKE; PMID 16169070, 21900206]

Intercellular roles and location: intracellular, transmembrane, transmembrane predicted

Target: CCDC90B
Identifier: Q9GZT6
Protein name: Coiled-coil domain-containing protein 90B, mitochondrial